FCGBP (Homo sapiens): relations recorded in Comparative Toxicogenomics Database
Pathway Commons computed the links between genes from records about chemicals. Many just mean that two genes share a chemical or a treatment in the cited papers.

FCGBP has its expression controlled by INS [PMID 28628672].
FCGBP has its state changed by AQP7 [PMID 11972053, 32406909]; AQP9 [PMID 11972053, 19341753, 32406909]; AS3MT [PMID 28537708, 32406909]; CTSL [PMID 23968587, 32406909]; GSTO1 [PMID 16930657, 32406909]; PNP [PMID 12928150, 19248796, 32406909]; SLCO1B1 [PMID 16479312, 32406909].
FCGBP is affected by 17beta-estradiol [PMID 31614463]; 2,4,6-tribromophenol [PMID 31675489]; 2-palmitoylglycerol [PMID 37199045]; 3,3',4,4'-tetrachlorobiphenyl [PMID 20638727]; 3,3',5,5'-tetrabromobisphenol A [PMID 31675489]; 3-isobutyl-1-methyl-7H-xanthine [PMID 28628672]; 4,4'-sulfonyldiphenol [PMID 28628672, 31601247]; 5-aza-2'-deoxycytidine [PMID 16367923]; Licochalcone B [PMID 33647349]; N(alpha)-methyl-L-tryptophan [PMID 31054353]; S-(1,2-dichlorovinyl)-L-cysteine [PMID 35811015]; acrylamide [PMID 32763439]; aflatoxin B1 [PMID 20106945, 21632981, 21641981, 32234424]; arsenite(3-) [PMID 32406909]; benzo[a]pyrene [PMID 21632981, 22300585, 27195522, 27901495, 32234424]; bisphenol F [PMID 28628672]; butanal [PMID 26079696]; cadmium atom [PMID 35301059]; copper(II) sulfate [PMID 19549813]; cyclosporin A [PMID 25562108]; dexamethasone [PMID 28628672]; dicrotophos [PMID 28302478]; ethylparaben [PMID 37690743]; fonofos [PMID 22847954]; indometacin [PMID 28628672].
FCGBP is affected by leflunomide [PMID 28988120]; lipopolysaccharide [PMID 35811015]; medroxyprogesterone acetate [PMID 20843944]; parathion [PMID 22847954]; silicon dioxide [PMID 25895662]; terbufos [PMID 22847954]; tris(2-butoxyethyl) phosphate [PMID 29024780]; valproic acid [PMID 29154799]; zoledronic acid [PMID 24714768].
FCGBP is in a complex with G3BP1.